Data on one enzyme class from the literature (BRENDA) (part 4 of 49)
Reaction: endohydrolysis of (1->4)-beta-D-glucosidic linkages in cellulose, lichenin and cereal beta-D-glucans

Enzyme: EC 3.2.1.4: cellulase.
Protein:
- CEL3 (Q9C9H5); Arabidopsis thaliana [del Campillo 2004]
- cel45A (Q8J0K8); Melanocarpus albomyces, Melanocarpus albomyces ALKO4237 [Miettinen-Oinonen 2004b]
- cel5a (G0RB67); Trichoderma reesei, Trichoderma reesei QM6a [Trudeau 2014]
- cel5A (Q3LHN3); [Eubacterium] cellulosolvens [Yoda 2005]
- cel7b (G0RKH9); Trichoderma reesei, Trichoderma reesei QM6a [Zhang 2014a]
- cel7B (Q8J0K6), Q8J0K7, cel45A (Q8J0K8); Melanocarpus albomyces [Szijarto 2008]
- cel8A (Q25C15); Lysobacter sp., Lysobacter sp. IB-9374 [Ogura 2006]
- celA (A3DC29), celB (P04956); Acetivibrio thermocellus, Acetivibrio thermocellus DSM 1237 [Lan Thanh Bien 2014]
- celA (C5H6X3); Geobacillus sp., Geobacillus sp. 70PC53 [Chang 2016]
- celA (Q60032); Thermotoga maritima [Cheng 2011, Kufner 2013, Cheng 2012, Lian 2014]
- celA (Q65JI9); Bacillus licheniformis, Bacillus licheniformis ATCC 14580, Bacillus licheniformis DSM 13, Bacillus licheniformis Gibson 46, Bacillus licheniformis JCM 2505, Bacillus licheniformis NBRC 12200, Bacillus licheniformis NCIMB 9375, Bacillus licheniformis NRRL NRS-1264 [de Araujo 2019]
- celA (Q9AJS0); Alicyclobacillus acidocaldarius [Younesi 2016]
- celB (P10474) (bifunctional enzyme, shows both endoglucanase and exoglucanase activities, EC 3.2.1.4 and 3.2.1.91, respectively); Caldicellulosiruptor saccharolyticus [Saul 1990]
- celB (P10474), celA (P22534) (celB (P10474): bifunctional endo- and exoglucanase); Caldicellulosiruptor saccharolyticus [Xu 2015a]
- celB (Q97VS7), SSO1949 (Q97X08); Saccharolobus solfataricus, Saccharolobus solfataricus P2 [Huang 2005a]
- CelCCE (Q46002); Ruminiclostridium cellulolyticum [Gaudin 2000]
- celCCF (P37698); Ruminiclostridium cellulolyticum, Ruminiclostridium cellulolyticum DSM 5812 [Parsiegla 2008, Smith 2012]
- celD (P26221) (endoglucanase E-4 precursor; Cel9A); Thermobifida fusca, Thermobifida fusca Cel9A [Zhou 2004]
- celDR (A8D0T0) (DR); Bacillus subtilis, Bacillus subtilis DR [Li 2008b]
- celE (P10477); Acetivibrio thermocellus, Acetivibrio thermocellus DSM 1237 [Kim 2014]
- Celf_3184 (F4GZY2), Celf_1230 (F4H413); Cellulomonas fimi, Cellulomonas fimi ATCC 484, Cellulomonas fimi DSM 20113, Cellulomonas fimi JCM 1341, Cellulomonas fimi NBRC 15513, Cellulomonas fimi NCIMB 8980, Cellulomonas fimi NCTC 7547 [Saxena 2018]
- celL73 (C5I945), celL15 (C5I946) (celL73 (C5I945): CelL73; isolated of feces sample of Golden Takin, Budorcas taxicolor, gene CelL73; celL15 (C5I946): CelL15; isolated of feces sample of Golden Takin, Budorcas taxicolor, genes CelL15); Bacillus subtilis, Bacillus subtilis LN [Li 2009]
- celQ (Q9AJF8) (i.e. Ruminiclostridium thermocellum); Acetivibrio thermocellus [Jeng 2019]
- celS (Q7LWG2) (putative; MT4 strain); Saccharolobus solfataricus, Saccharolobus solfataricus MT4 [Limauro 2001]
- CfEG3 (Q9BLD2); Coptotermes formosanus [Zhang 2009]
- CjCel9A (A0ZT16); Corbicula japonica [Sakamoto 2008]
- Clocel_2741 (D9SRK9); Clostridium cellulovorans, Clostridium cellulovorans DSM 3052 [Kim 2016b]
- CTendo45 (V9PD44); Thermochaetoides thermophila [Zhou 2017, Chen 2018a]
- Cthe_0435 (A3DCJ4) (i.e. Ruminiclostridium thermocellum); Acetivibrio thermocellus, Acetivibrio thermocellus ATCC 27405, Acetivibrio thermocellus DSM 1237, Acetivibrio thermocellus NBRC 103400, Acetivibrio thermocellus NCIMB 10682, Acetivibrio thermocellus NRRL B-4536, Acetivibrio thermocellus VPI 7372 [Urresti 2018]
- CTHT_0045780 (G0S9G3); Thermochaetoides thermophila, Thermochaetoides thermophila CBS 144.50, Thermochaetoides thermophila DSM 1495, Thermochaetoides thermophila IMI 039719 [Hua 2018, Li 2018b]
- D3GDK4; Cryptopygus antarcticus [Song 2017]
- D4P8C6; Bacillus sp. (in: Bacteria), Bacillus sp. (in: Bacteria) BG-CS10 [Zhang 2012]
- D4PEB3; Fervidobacterium nodosum, Fervidobacterium nodosum ATCC 35602, Fervidobacterium nodosum DSM 5306 [Mohammad 2019]
- Dtur_0671 (B8DZM3) (bifunctional endo-1,4-beta-mannanase/endoglucanase, EC 3.2.1.78/EC 3.2.1.4, respectively); Dictyoglomus turgidum, Dictyoglomus turgidum DSM 6724 [Fusco 2018]
- eg-1 (Q75UV6); Trametes hirsuta [Nozaki 2007]
- eg1 (Q8TG26); Thermoascus aurantiacus, Thermoascus aurantiacus RCKK [Jain 2015a, Jain 2017, Jain 2015b]
- EG27I (A7KME9); Ampullaria crossean [Su 2017]
- Eg5A (Q66NB7) (endoglucanase family 5 protein); Phanerodontia chrysosporium [Huy 2016b]
- egI (B3GQ73); Volvariella volvacea [Li 2018c]
- egl (O00095); Trichoderma reesei [Sandgren 2005]
- egl1 (P07981); Trichoderma reesei [Bayram Akcapinar 2015]
- egl1 (Q12714); Trichoderma longibrachiatum [McCleary 2014, Chong 2014a, Chong 2014b, Mangan 2016]
- egl1 (U6A8H3); Penicillium crustosum, Penicillium crustosum 601 [Xiong 2017]
- egl5A (X4YXV3); Rasamsonia emersonii, Rasamsonia emersonii CBS394.64 [Wang 2014]
- eglA (O74705); Aspergillus niger, Aspergillus niger HO [Rawat 2015, Mangan 2016]
- eglA (Q9V2T0); Pyrococcus furiosus [Kim 2012, Bauer 1999, Bragatto 2012]
- eglB (O74706); Aspergillus niger [Zheng 2018]
- eglS (P10475); Bacillus subtilis, Bacillus subtilis 168 [Chang 2016, Kim 2018]
- egv (B3Y002); Phanerodontia chrysosporium [Godoy 2018]
- egV (Q9LCC5) (F-40); Ruminococcus albus, Ruminococcus albus F-40 [Ohara 2000]
- engH (O65987), Q9AQF4, engM (Q9LAJ2), engL (Q9RGE6); Clostridium cellulovorans [Arai 2006]
- engXCA (P19487); Xanthomonas campestris pv. campestris, Xanthomonas campestris pv. campestris DSM 3586 [Rosseto 2016]
- F2VRY9, F2VRZ0 (F2VRY9: HM003039; G5 CGMCC 3328; F2VRZ0: HM003040; G5 CGMCC 3328); Phialophora sp. CGMCC 3328 [Zhao 2012]
- F4YTG7 (isolated from paddy soil); uncultured bacterium [Zhou 2016]
- F6M085 (isolated from a sample of a circumneutral geothermal pool at 94 °C); Desulfurococcaceae archaeon EBI-244 [Graham 2011]
- Fnod_1077 (A7HLZ2); Fervidobacterium nodosum Rt17-B1 [Zheng 2009]
- Fpcel45a (D2YZL5); Fomitopsis palustris, Fomitopsis palustris FFPRI 0507 [Cha 2018]
- G2QVH7; Thermothielavioides terrestris, Thermothielavioides terrestris ATCC 38088 [Gao 2017]
- G3BJX5 (from rumen of Bos mutus, Rucel5B); uncultured rumen bacterium [Bao 2011]
- gh45-1 (Q1K5M0); Neurospora crassa, Neurospora crassa DSM 1257 [Kadowaki 2015]
- Glu1 (X5DQW0), Glu2 (X5DTB0) (Glu1 (X5DQW0): isoform Glu1; Glu2 (X5DTB0): isoform Glu2); Trichoderma asperellum, Trichoderma asperellum PQ34 [Loc 2016]
- I7L8N7; Streptomyces sp. G12 [Cecchini 2018]
- O66064; Actinomyces sp. 40, Actinomyces sp. 40 Korean Native Goat 40 [Kim 2016a]
- PF0854 (E7FHY8); Pyrococcus furiosus [Kataoka 2012, Kataoka 2014b, Kishishita 2015, Kataoka 2014c]
- PF0854 (E7FHY8), eglA (Q9V2T0); Pyrococcus furiosus [Kataoka 2014a]
- PH1171 (O58925); Pyrococcus horikoshii, Pyrococcus horikoshii DSM 12428, Pyrococcus horikoshii OT-3 [Kashima 2005, Kim 2007, Kang 2007a, Kang 2007b, Kim 2008a, Kim 2011a, Yang 2012, Ando 2002, Nakahira 2013, Kim 2013, Kim 2010a, Kishishita 2015, Kim 2011b, Kim 2010b]
- Q0CFW4; Aspergillus terreus, Aspergillus terreus NIH 2624 [Segato 2017]
- Q3ZMA8 (CDBB 531 strain); Cellulomonas flavigena, Cellulomonas flavigena 531 [Mejia-Castillo 2008]
- Q40763; Populus alba [Hartati 2008]
- Q5DIE3; Apriona germari [Wei 2006]
- Q83XK5; Rhizobium leguminosarum bv. trifolii, Rhizobium leguminosarum bv. trifolii ANU843 [Robledo 2008]
- Q8RPQ6; Bacillus amyloliquefaciens [McCleary 2014, Mangan 2016]
- Q8WZD7; Rasamsonia emersonii [Zheng 2018]
- RsEG (O76130); Reticulitermes speratus [Shimada 2010]
- SS1G_01828 (A7E948); Sclerotinia sclerotiorum 1980 [Chahed 2014]
- SS1G_01828 (A7E948), P21833, P21834; Sclerotinia sclerotiorum [Chahed 2014]
- SSO1354 (Q97YG7); Saccharolobus solfataricus Oalpha, Saccharolobus solfataricus, Saccharolobus solfataricus P2 [Maurelli 2008, Girfoglio 2012, Klose 2012]
- SSO1354 (Q97YG7) (SSO1354 (Q97YG7): strains P2, MT4, and Oalpha); Saccharolobus solfataricus [Maurelli 2008]
- SSO1949 (Q97X08); Saccharolobus solfataricus, Saccharolobus solfataricus P2 [Kufner 2013]
- SSO1949 (Q97X08) (member of glycoside hydrolase family 12); Saccharolobus solfataricus, Saccharolobus solfataricus DSM 1617 [Huang 2005b]
- stce1 (B5BNY1) (NBRC 31817); Staphylotrichum coccosporum, Staphylotrichum coccosporum NBRC 31817 [Koga 2008]
- TM_1525 (G4FFR3); Thermotoga maritima, Thermotoga maritima DSM 3109 [Zhang 2015b]
- TM_1751 (Q9X273); Thermotoga maritima, Thermotoga maritima DSM 3109 [Rahman 2002, McCleary 2014, Chen 2013]
- W5ZNX7; Phanerodontia chrysosporium [Huy 2016a]
- W8PF21; uncultured bacterium [Okano 2015]
- XF_0818 (Q9PF60); Xylella fastidiosa [Wulff 2006]

References:
[Ohara 2000] Ohara, H.; Noguchi, J.; Karita, S.; Kimura, T.; Sakka, K.; Ohmiya, K. Sequence of egV and properties of EgV, a Ruminococcus albus endoglucanase containing a dockerin domain (2000), Biosci. Biotechnol. Biochem., 64, 80-88.
[Rahman 2002] Rahman, M.; Bhuiyan, S.H.; Nirasawa, S.; Kitaoka, M.; Hayashi, K. Characterization of an endo-beta-1,4-glucanase of Thermotoga maritima expressed in Escherichia coli (2002), J. Appl. Glycosci., 49, 487-495.
[Gaudin 2000] Gaudin, C.; Belaich, A.; Champ, S.; Belaich, J.P. CelE, a multidomain cellulase from Clostridium cellulolyticum: a key enzyme in the cellulosome? (2000), J. Bacteriol., 182, 1910-1915.
[Yoda 2005] Yoda, K.; Toyoda, A.; Mukoyama, Y.; Nakamura, Y.; Minato, H. Cloning, sequencing, and expression of a Eubacterium cellulosolvens 5 gene encoding an endoglucanase (Cel5A) with novel carbohydrate-binding modules, and properties of Cel5A (2005), Appl. Environ. Microbiol., 71, 5787-5793.
[Zhou 2004] Zhou, W.; Irwin, D.C.; Escovar-Kousen, J.; Wilson, D.B. Kinetic studies of Thermobifida fusca Cel9A active site mutant enzymes (2004), Biochemistry, 43, 9655-9663.
[Kashima 2005] Kashima, Y.; Mori, K.; Fukada, H.; Ishikawa, K. Analysis of the function of a hyperthermophilic endoglucanase from Pyrococcus horikoshii that hydrolyzes crystalline cellulose (2005), Extremophiles, 9, 37-43.
[del Campillo 2004] del Campillo, E.; Abdel-Aziz, A.; Crawford, D.; Patterson, S.E. Root cap specific expression of an endo-beta-1,4-D-glucanase (cellulase): a new marker to study root development in Arabidopsis (2004), Plant Mol. Biol., 56, 309-323.
[Sandgren 2005] Sandgren, M.; Stahlberg, J.; Mitchinson, C. Structural and biochemical studies of GH family 12 cellulases: improved thermal stability, and ligand complexes (2005), Prog. Biophys. Mol. Biol., 89, 246-291.
[Arai 2006] Arai, T.; Kosugi, A.; Chan, H.; Koukiekolo, R.; Yukawa, H.; Inui, M.; Doi, R.H. Properties of cellulosomal family 9 cellulases from Clostridium cellulovorans (2006), Appl. Microbiol. Biotechnol., 71, 654-660.
[Ogura 2006] Ogura, J.; Toyoda, A.; Kurosawa, T.; Chong, A.L.; Chohnan, S.; Masaki, T. Purification, characterization, and gene analysis of cellulase (Cel8A) from Lysobacter sp. IB-9374 (2006), Biosci. Biotechnol. Biochem., 70, 2420-2428.
[Nozaki 2007] Nozaki, K.; Seki, T.; Matsui, K.; Mizuno, M.; Kanda, T.; Amano, Y. Structure and characteristics of an endo-beta-1,4-glucanase, isolated from Trametes hirsuta, with high degradation to crystalline cellulose (2007), Biosci. Biotechnol. Biochem., 71, 2375-2382.
[Kim 2007] Kim, H.W.; Takagi, Y.; Hagihara, Y.; Ishikawa, K. Analysis of the putative substrate binding region of hyperthermophilic endoglucanase from Pyrococcus horikoshii (2007), Biosci. Biotechnol. Biochem., 71, 2585-2587.
[Mejia-Castillo 2008] Mejia-Castillo, T.; Hidalgo-Lara, M.E.; Brieba, L.G.; Ortega-Lopez, J. Purification, characterization and modular organization of a cellulose-binding protein, CBP105, a processive beta-1,4-endoglucanase from Cellulomonas flavigena (2008), Biotechnol. Lett., 30, 681-687.
[Wei 2006] Wei, Y.D.; Lee, K.S.; Gui, Z.Z.; Yoon, H.J.; Kim, I.; Zhang, G.Z.; Guo, X.; Sohn, H.D.; Jin, B.R. Molecular cloning, expression, and enzymatic activity of a novel endogenous cellulase from the mulberry longicorn beetle, Apriona germari (2006), Comp. Biochem. Physiol. B, 145B, 220-229.
[Wulff 2006] Wulff, N.A.; Carrer, H.; Pascholati, S.F. Expression and purification of cellulase Xf818 from Xylella fastidiosa in Escherichia coli (2006), Curr. Microbiol., 53, 198-203.
[Kang 2007a] Kang, H.J.; Uegaki, K.; Fukada, H.; Ishikawa, K. Improvement of the enzymatic activity of the hyperthermophilic cellulase from Pyrococcus horikoshii (2007), Extremophiles, 11, 251-256.
[Limauro 2001] Limauro, D.; Cannio, R.; Fiorentino, G.; Rossi, M.; Bartolucci, S. Identification and molecular characterization of an endoglucanase gene, celS, from the extremely thermophilic archaeon Sulfolobus solfataricus. (2001), Extremophiles, 5, 213-219.
[Kang 2007b] Kang, H.J.; Ishikawa, K. Analysis of active center in hyperthermophilic cellulase from Pyrococcus horikoshii (2007), J. Microbiol. Biotechnol., 17, 1249-1253.
[Parsiegla 2008] Parsiegla, G.; Reverbel, C.; Tardif, C.; Driguez, H.; Haser, R. Structures of mutants of cellulase Cel48F of Clostridium cellulolyticum in complex with long hemithiocellooligosaccharides give rise to a new view of the substrate pathway during processive action (2008), J. Mol. Biol., 375, 499-510.
[Kim 2008a] Kim, H.W.; Mino, K.; Ishikawa, K. Crystallization and preliminary X-ray analysis of endoglucanase from Pyrococcus horikoshii (2008), Acta Crystallogr. Sect. F, 64, 1169-1171.
[Zheng 2009] Zheng, B.; Yang, W.; Wang, Y.; Feng, Y.; Lou, Z. Crystallization and preliminary crystallographic analysis of thermophilic cellulase from Fervidobacterium nodosum Rt17-B1 (2009), Acta Crystallogr. Sect. F, 65, 219-222.
[Koga 2008] Koga, J.; Baba, Y.; Shimonaka, A.; Nishimura, T.; Hanamura, S.; Kono, T. Purification and characterization of a new family 45 endoglucanase, STCE1, from Staphylotrichum coccosporum and its overproduction in Humicola insolens (2008), Appl. Environ. Microbiol., 74, 4210-4217.
[Sakamoto 2008] Sakamoto, K.; Uji, S.; Kurokawa, T.; Toyohara, H. Immunohistochemical, in situ hybridization and biochemical studies on endogenous cellulase of Corbicula japonica (2008), Comp. Biochem. Physiol. B, 150, 216-221.
[Maurelli 2008] Maurelli, L.; Giovane, A.; Esposito, A.; Moracci, M.; Fiume, I.; Rossi, M.; Morana, A. Evidence that the xylanase activity from Sulfolobus solfataricus Oalpha is encoded by the endoglucanase precursor gene (sso1354) and characterization of the associated cellulase activity (2008), Extremophiles, 12, 689-700.
[Zhang 2009] Zhang, D.; Lax, A.R.; Raina, A.K.; Bland, J.M. Differential cellulolytic activity of native-form and C-terminal tagged-form cellulase derived from coptotermes formosanus and expressed in E. coli (2009), Insect Biochem. Mol. Biol., 39, 516-522.
[Szijarto 2008] Szijarto, N.; Siika-Aho, M.; Tenkanen, M.; Alapuranen, M.; Vehmaanperae, J.; Reczey, K.; Viikari, L. Hydrolysis of amorphous and crystalline cellulose by heterologously produced cellulases of Melanocarpus albomyces (2008), J. Biotechnol., 136, 140-147.
[Li 2008b] Li, W.; Zhang, W.W.; Yang, M.M.; Chen, Y.L. Cloning of the thermostable cellulase gene from newly isolated Bacillus subtilis and its expression in Escherichia coli (2008), Mol. Biotechnol., 40, 195-201.
[Hartati 2008] Hartati, S.; Sudarmonowati, E.; Park, Y.W.; Kaku, T.; Kaida, R.; Baba, K.; Hayashi, T. Overexpression of poplar cellulase accelerates growth and disturbs the closing movements of leaves in sengon (2008), Plant Physiol., 147, 552-561.
[Robledo 2008] Robledo, M.; Jimenez-Zurdo, J.I.; Velazquez, E.; Trujillo, M.E.; Zurdo-Pineiro, J.L.; Ramirez-Bahena, M.H.; Ramos, B.; Diaz-Minguez, J.M.; Dazzo, F.; Martinez-Molina, E.; Mateos, P.F. Rhizobium cellulase CelC2 is essential for primary symbiotic infection of legume host roots (2008), Proc. Natl. Acad. Sci. USA, 105, 7064-7069.
[Li 2009] Li, W.; Huan, X.; Zhou, Y.; Ma, Q.; Chen, Y. Simultaneous cloning and expression of two cellulase genes from Bacillus subtilis newly isolated from Golden Takin (Budorcas taxicolor Bedfordi) (2009), Biochem. Biophys. Res. Commun., 383, 397-400.
[Shimada 2010] Shimada, K.; Maekawa, K. Changes in endogenous cellulase gene expression levels and reproductive characteristics of primary and secondary reproductives with colony development of the termite Reticulitermes speratus (Isoptera: Rhinotermitidae) (2010), J. Insect Physiol., 56, 1118-1124.
[Bao 2011] Bao, L.; Huang, Q.; Chang, L.; Zhou, J.; Lu, H. Screening and characterization of a cellulase with endocellulase and exocellulase activity from yak rumen metagenome (2011), J. Mol. Catal. B, 73, 104-110.
[Kim 2011a] Kim, H.W.; Ishikawa, K. Functional analysis of hyperthermophilic endocellulase from Pyrococcus horikoshii by crystallographic snapshots (2011), Biochem. J., 437, 223-230.
[Graham 2011] Graham, J.E.; Clark, M.E.; Nadler, D.C.; Huffer, S.; Chokhawala, H.A.; Rowland, S.E.; Blanch, H.W.; Clark, D.S.; Robb, F.T. Identification and characterization of a multidomain hyperthermophilic cellulase from an archaeal enrichment (2011), Nat. Commun., 2, 375.
[Cheng 2011] Cheng, Y.; Ko, T.; Wu, T.; Ma, Y.; Huang, C.; Lai, H.; Wang, A.; Liu, J.; Guo, R. Crystal structure and substrate-binding mode of cellulase 12A from Thermotoga maritima (2011), Proteins, 79, 1193-1204.
[Kataoka 2012] Kataoka, M.; Kim, H.W.; Ishikawa, K. Crystallization and preliminary X-ray analysis of a hyperthermophilic endoglucanase from Pyrococcus furiosus (2012), Acta Crystallogr. Sect. F, 68, 328-329.
[Yang 2012] Yang, T.C.; Legault, S.; Kayiranga, E.A.; Kumaran, J.; Ishikawa, K.; Sung, W.L. The N-terminal beta-sheet of the hyperthermophilic endoglucanase from Pyrococcus horikoshii is critical for thermostability (2012), Appl. Environ. Microbiol., 78, 3059-3067.
[Kim 2012] Kim, H.W.; Kataoka, M.; Ishikawa, K. Atomic resolution of the crystal structure of the hyperthermophilic family 12 endocellulase and stabilizing role of the DxDxDG calcium-binding motif in Pyrococcus furiosus (2012), FEBS Lett., 586, 1009-1013.
[Bauer 1999] Bauer, M.W.; Driskill, L.E.; Callen, W.; Snead, M.A.; Mathur, E.J.; Kelly, R.M. An endoglucanase, EglA, from the hyperthermophilic archaeon Pyrococcus furiosus hydrolyzes beta-1,4 bonds in mixed-linkage (1-->3),(1-->4)-beta-D-glucans and cellulose (1999), J. Bacteriol., 181, 284-290.
[Girfoglio 2012] Girfoglio, M.; Rossi, M.; Cannio, R. Cellulose degradation by Sulfolobus solfataricus requires a cell-anchored endo-beta-1-4-glucanase (2012), J. Bacteriol., 194, 5091-5100.
[Ando 2002] Ando, S.; Ishida, H.; Kosugi, Y.; Ishikawa, K. Hyperthermostable endoglucanase from Pyrococcus horikoshii (2002), Appl. Environ. Microbiol., 68, 430-433.
[Huang 2005a] Huang, Y.; Krauss, G.; Cottaz, S.; Driguez, H.; Lipps, G. A highly acid-stable and thermostable endo-beta-glucanase from the thermoacidophilic archaeon Sulfolobus solfataricus (2005), Biochem. J., 385, 581-588.
[Nakahira 2013] Nakahira, Y.; Ishikawa, K.; Tanaka, K.; Tozawa, Y.; Shiina, T. Overproduction of hyperthermostable beta-1,4-endoglucanase from the archaeon Pyrococcus horikoshii by tobacco chloroplast engineering (2013), Biosci. Biotechnol. Biochem., 77, 2140-2143.
[Klose 2012] Klose, H.; Röder, J.; Girfoglio, M.; Fischer, R.; Commandeur, U. Hyperthermophilic endoglucanase for in planta lignocellulose conversion (2012), Biotechnol. Biofuels, 5, 63.
[Kufner 2013] Kufner, K.; Lipps, G. Construction of a chimeric thermoacidophilic beta-endoglucanase (2013), BMC Biochem., 14, 11.
[Kim 2013] Kim, H.W.; Ishikawa, K. The role of disulfide bond in hyperthermophilic endocellulase (2013), Extremophiles, 17, 593-599.
[Kim 2010a] Kim, H.W.; Ishikawa, K. Complete saccharification of cellulose at high temperature using endocellulase and beta-glucosidase from Pyrococcus sp. (2010), J. Microbiol. Biotechnol., 20, 889-892.
[Bragatto 2012] Bragatto, J.; Segato, F.; Cota, J.; Mello, D.B.; Oliveira, M.M.; Buckeridge, M.S.; Squina, F.M.; Driemeier, C. Insights on how the activity of an endoglucanase is affected by physical properties of insoluble celluloses (2012), J. Phys. Chem. B, 116, 6128-6136.
[Kataoka 2014a] Kataoka, M.; Ishikawa, K. A new crystal form of a hyperthermophilic endocellulase (2014), Acta Crystallogr. Sect. F, 70, 878-883.
[Cheng 2012] Cheng, Y.; Ko, T.; Huang, J.; Wu, T.; Lin, C.; Luo, W.; Li, Q.; Ma, Y.; Huang, C.; Wang, A.; Liu, J.; Guo, R. Enhanced activity of Thermotoga maritima cellulase 12A by mutating a unique surface loop (2012), Appl. Microbiol. Biotechnol., 95, 661-669.
[Wang 2014] Wang, K.; Luo, H.; Bai, Y.; Shi, P.; Huang, H.; Xue, X.; Yao, B. A thermophilic endo-1,4-beta-glucanase from Talaromyces emersonii CBS394.64 with broad substrate specificity and great application potentials (2014), Appl. Microbiol. Biotechnol., 98, 7051-7060.
[Kataoka 2014b] Kataoka, M.; Ishikawa, K. Complete saccharification of beta-glucan using hyperthermophilic endocellulase and beta-glucosidase from Pyrococcus furiosus. (2014), Biosci. Biotechnol. Biochem., 78, 1537-1541.
[McCleary 2014] McCleary, B.V.; Mangan, D.; Daly, R.; Fort, S.; Ivory, R.; McCormack, N. Novel substrates for the measurement of endo-1,4-beta-glucanase (endo-cellulase) (2014), Carbohydr. Res., 385, 9-17.
[Zhang 2012] Zhang, G.; Li, S.; Xue, Y.; Mao, L.; Ma, Y. Effects of salts on activity of halophilic cellulase with glucomannanase activity isolated from alkaliphilic and halophilic Bacillus sp. BG-CS10 (2012), Extremophiles, 16, 35-43.
[Kishishita 2015] Kishishita, S.; Fujii, T.; Ishikawa, K. Heterologous expression of hyperthermophilic cellulases of archaea Pyrococcus sp. by fungus Talaromyces cellulolyticus (2015), J. Ind. Microbiol. Biotechnol., 42, 137-141.
[Chen 2013] Chen, Z.; Pereira, J.H.; Liu, H.; Tran, H.M.; Hsu, N.S.; Dibble, D.; Singh, S.; Adams, P.D.; Sapra, R.; Hadi, M.Z.; Simmons, B.A.; Sale, K.L. Improved activity of a thermophilic cellulase, Cel5A, from Thermotoga maritima on ionic liquid pretreated switchgrass (2013), PLoS ONE, 8, e79725.
[Chahed 2014] Chahed, H.; Ezzine, A.; Mlouka, A.B.; Hardouin, J.; Jouenne, T.; Marzouki, M.N. Biochemical characterization, molecular cloning, and structural modeling of an interesting beta-1,4-glucanase from Sclerotinia sclerotiorum (2014), Mol. Biotechnol., 56, 340-350.
[Saul 1990] Saul, D.J.; Williams, L.C.; Grayling, R.A.; Chamley, L.W.; Love, D.R.; Bergquist, P.L. celB, a gene coding for a bifunctional cellulase from the extreme thermophile "Caldocellum saccharolyticum" (1990), Appl. Environ. Microbiol., 56, 3117-3124.
[Rawat 2015] Rawat, R.; Kumar, S.; Chadha, B.S.; Kumar, D.; Oberoi, H.S. An acidothermophilic functionally active novel GH12 family endoglucanase from Aspergillus niger HO: purification, characterization and molecular interaction studies (2015), Antonie Van Leeuwenhoek, 107, 103-117.
[Kim 2016a] Kim, S.C.; Kang, S.H.; Choi, E.Y.; Hong, Y.H.; Bok, J.D.; Kim, J.Y.; Lee, S.S.; Choi, Y.J.; Choi, I.S.; Cho, K.K. Cloning and characterization of an endoglucanase gene from Actinomyces sp. Korean Native Goat 40 (2016), Asian-Australas. J. Anim. Sci., 29, 126-133.
[Xu 2015a] Xu, H.; Han, D.; Xu, Z. Expression of heterologous cellulases in Thermotoga sp. strain RQ2 (2015), Biomed Res. Int., 2015, 304523.
[Jain 2015a] Jain, K.K.; Bhanja Dey, T.; Kumar, S.; Kuhad, R.C. Production of thermostable hydrolases (cellulases and xylanase) from Thermoascus aurantiacus RCKK: a potential fungus (2015), Bioprocess Biosyst. Eng., 38, 787-796.
[Trudeau 2014] Trudeau, D.L.; Lee, T.M.; Arnold, F.H. Engineered thermostable fungal cellulases exhibit efficient synergistic cellulose hydrolysis at elevated temperatures (2014), Biotechnol. Bioeng., 111, 2390-2397.
[Zhou 2016] Zhou, Y.; Wang, X.; Wei, W.; Xu, J.; Wang, W.; Xie, Z.; Zhang, Z.; Jiang, H.; Wang, Q.; Wei, C. A novel efficient beta-glucanase from a paddy soil microbial metagenome with versatile activities (2016), Biotechnol. Biofuels, 9, 36.
[Lian 2014] Lian, P.; Guo, H.; Smith, J.; Wei, D.; Guo, H. Catalytic mechanism and origin of high activity of cellulase TmCel12A at high temperature: A quantum mechanical/molecular mechanical study (2014), Cellulose, 21, 937-949.
[Chong 2014a] Chong, B.F.; Harrison, M.D.; OHara, I.M. Stability of endoglucanases from mesophilic fungus and thermophilic bacterium in acidified polyols (2014), Enzyme Microb. Technol., 61-62, 55-60.
[Kim 2014] Kim, S.J.; Hyeon, J.E.; Jeon, S.D.; Choi, G.W.; Han, S.O. Bi-functional cellulases complexes displayed on the cell surface of Corynebacterium glutamicum increase hydrolysis of lignocelluloses at elevated temperature (2014), Enzyme Microb. Technol., 66, 67-73.
[Smith 2012] Smith, M.A.; Rentmeister, A.; Snow, C.D.; Wu, T.; Farrow, M.F.; Mingardon, F.; Arnold, F.H. A diverse set of family 48 bacterial glycoside hydrolase cellulases created by structure-guided recombination (2012), FEBS J., 279, 4453-4465.
[Kim 2016b] Kim, S.J.; Joo, J.E.; Jeon, S.D.; Hyeon, J.E.; Kim, S.W.; Um, Y.S.; Han, S.O. Enhanced thermostability of mesophilic endoglucanase Z with a high catalytic activity at active temperatures (2016), Int. J. Biol. Macromol., 86, 269-276.
[Huy 2016a] Huy, N.D.1; Nguyen, C.L.; Park, H.S.; Loc, N.H.; Choi, M.S.; Kim, D.H.; Seo, J.W.; Park, S.M. Characterization of a novel manganese dependent endoglucanase belongs in GH family 5 from Phanerochaete chrysosporium (2016), J. Biosci. Bioeng., 121, 154-159.
[Zhang 2014a] Zhang, S.; Wang, Y.; Song, X.; Hong, J.; Zhang, Y.; Yao, L. Improving Trichoderma reesei Cel7B thermostability by targeting the weak spots (2014), J. Chem. Inf. Model., 54, 2826-2833.
[Lan Thanh Bien 2014] Lan Thanh Bien, T.; Tsuji, S.; Tanaka, K.; Takenaka, S.; Yoshida, K. Secretion of heterologous thermostable cellulases in Bacillus subtilis (2014), J. Gen. Appl. Microbiol., 60, 175-182.
[Kadowaki 2015] Kadowaki, M.A.; Camilo, C.M.; Muniz, A.B.; Polikarpov, I. Functional characterization and low-resolution structure of an endoglucanase Cel45A from the filamentous fungus Neurospora crassa OR74A: thermostable enzyme with high activity toward lichenan and beta-glucan (2015), Mol. Biotechnol., 57, 574-588.
[Zhang 2015b] Zhang, J.; Shi, H.; Xu, L.; Zhu, X.; Li, X. Site-directed mutagenesis of a hyperthermophilic endoglucanase Cel12B from Thermotoga maritima based on rational design (2015), PLoS ONE, 10, e0133824.
[Chang 2016] Chang, C.J.; Lee, C.C.; Chan, Y.T.; Trudeau, D.L.; Wu, M.H.; Tsai, C.H.; Yu, S.M.; Ho, T.H.; Wang, A.H.; Hsiao, C.D.; Arnold, F.H.; Chao, Y.C. Exploring the mechanism responsible for cellulase thermostability by structure-guided recombination (2016), PLoS ONE, 11, e0147485.
[Bayram Akcapinar 2015] Bayram Akcapinar, G.; Venturini, A.; Martelli, P.L.; Casadio, R.; Sezerman, U.O. Modulating the thermostability of endoglucanase I from Trichoderma reesei using computational approaches (2015), Protein Eng. Des. Sel., 28, 127-135.
[Okano 2015] Okano, H.; Kanaya, E.; Ozaki, M.; Angkawidjaja, C.; Kanaya, S. Structure, activity, and stability of metagenome-derived glycoside hydrolase family 9 endoglucanase with an N-terminal Ig-like domain (2015), Protein Sci., 24, 408-419.
[Zhao 2012] Zhao, J.; Shi, P.; Li, Z.; Yang, P.; Luo, H., Bai, Y., Wang, Y.; Yao, B. Two neutral thermostable cellulases from Phialophora sp. G5 act synergistically in the hydrolysis of filter paper (2012), Bioresour. Technol., 121, 404-410.
[Jain 2017] Jain, K.K.; Kumar, S.; Deswal, D.; Kuhad, R.C. Improved production of thermostable cellulase from Thermoascus aurantiacus RCKK by fermentation bioprocessing and its application in the hydrolysis of office waste paper, algal pulp, and biologically treated wheat straw (2017), Appl. Biochem. Biotechnol., 181, 784-800 .
[Huang 2005b] Huang, Y.; Krauss, G.; Cottaz, S.; Driguez, H.; Lipps, G. A highly acid-stable and thermostable endo-beta-glucanase from the thermoacidophilic archaeon Sulfolobus solfataricus (2005), Biochem. J., 15, 581-588 .
[Jain 2015b] Jain, K.K.; Bhanja Dey, T.; Kumar, S.; Kuhad, R.C. Production of thermostable hydrolases (cellulases and xylanase) from Thermoascus aurantiacus RCKK a potential fungus (2015), Bioprocess Biosyst. Eng., 38, 787-796 .
[Miettinen-Oinonen 2004b] Miettinen-Oinonen, A.; Londesborough, J.; Joutsjoki, V.; Lantto, R.; Vehmaanpera, J. Three cellulases from Melanocarpus albomyces for textile treatment at neutral pH (2004), Enzyme Microb. Technol., 34, 332-341 .
[Chong 2014b] Chong, B.; Harrison, M.; OHara, I. Stability of endoglucanases from mesophilic fungus and thermophilic bacterium in acidified polyols (2014), Enzyme Microb. Technol., 61-62, 55-60 .
[Huy 2016b] Huy, N.D.; Nguyen, C.L.; Park, H.S.; Loc, N.H.; Choi, M.S.; Kim, D.H.; Seo, J.W.; Park, S.M. Characterization of a novel manganese dependent endoglucanase belongs in GH family 5 from Phanerochaete chrysosporium (2016), J. Biosci. Bioeng., 121, 154-159 .
[Kataoka 2014c] Kataoka, M.; Ishikawa, K. A new crystal form of a hyperthermophilic endocellulase (2014), Acta Crystallogr. Sect. F, 70, 878-883 .
[Mangan 2016] Mangan, D.; Cornaggia, C.; McKie, V.; Kargelis, T.; McCleary, B.V. A novel automatable enzyme-coupled colorimetric assay for endo-1,4-beta-glucanase (cellulase) (2016), Anal. Bioanal. Chem., 408, 4159-4168 .
[Kim 2011b] Kim, H.; Ishikawa, K. Functional analysis of hyperthermophilic endocellulase from Pyrococcus horikoshii by crystallographic snapshots (2011), Biochem. J., 437, 223-230 .
[Segato 2017] Segato, F.; Dias, B.; Berto, G.L.; de Oliveira, D.M.; De Souza, F.H.M.; Citadini, A.P.; Murakami, M.T.; Damasio, A.R.L.; Squina, F.M.; Polikarpov, I. Cloning, heterologous expression and biochemical characterization of a non-specific endoglucanase family 12 from Aspergillus terreus NIH2624 (2017), Biochim. Biophys. Acta, 1865, 395-403 .
[Loc 2016] Loc, N.; Ngoc, L.; Quang, H.; Huy, N.; Luong, N. Cloning and expression of two genes coding endo-beta-1,4-glucanases from Trichoderma asperellum PQ34 in Pichia pastoris (2016), Chem. Papers, 70, 284-293 .
[Rosseto 2016] Rosseto, F.R.; Manzine, L.R.; de Oliveira Neto, M.; Polikarpov, I. Biophysical and biochemical studies of a major endoglucanase secreted by Xanthomonas campestris pv. campestris (2016), Enzyme Microb. Technol., 91, 1-7 .
[Xiong 2017] Xiong, W.; Yang, J.K.; Chen, F.Y.; Han, Z.G. The catalytic domain of Penicillium crustosum endoglucanase EGL1 has cellulose-binding capacity and cellulolytic activity (2017), Enzyme Microb. Technol., 97, 71-81 .
[Gao 2017] Gao, J.; Huang, J.W.; Li, Q.; Liu, W.; Ko, T.P.; Zheng, Y.; Xiao, X.; Kuo, C.J.; Chen, C.C.; Guo, R.T. Characterization and crystal structure of a thermostable glycoside hydrolase family 45 1,4-beta-endoglucanase from Thielavia terrestris (2017), Enzyme Microb. Technol., 99, 32-37 .
[Fusco 2018] Fusco, F.A.; Ronca, R.; Fiorentino, G.; Pedone, E.; Contursi, P.; Bartolucci, S.; Limauro, D. Biochemical characterization of a thermostable endomannanase/endoglucanase from Dictyoglomus turgidum (2018), Extremophiles, 22, 131-140 .
[Song 2017] Song, J.M.; Hong, S.K.; An, Y.J.; Kang, M.H.; Hong, K.H.; Lee, Y.H.; Cha, S.S. Genetic and structural characterization of a thermo-tolerant, cold-active, and acidic endo-beta-1,4-glucanase from Antarctic springtail, Cryptopygus antarcticus (2017), J. Agric. Food Chem., 65, 1630-1640 .
[Zhou 2017] Zhou, Q.; Ji, P.; Zhang, J.; Li, X.; Han, C. Characterization of a novel thermostable GH45 endoglucanase from Chaetomium thermophilum and its biodegradation of pectin (2017), J. Biosci. Bioeng., 124, 271-276 .
[Younesi 2016] Younesi, F.; Pazhang, M.; Najavand, S.; Rahimizadeh, P.; Akbarian, M.; Mohammadian, M.; Khajeh, K. Deleting the Ig-like domain of Alicyclobacillus acidocaldarius endoglucanase Cel9A causes a simultaneous increase in the activity and stability (2016), Mol. Biotechnol., 58, 12-21 .
[Su 2017] Su, X.; Geng, X.; Fu, M.; Wu, Y.; Yin, L.; Zhao, F.; Chen, W. High-level expression and purification of a molluskan endoglucanase from Ampullaria crossean in Pichia pastoris (2017), Protein Expr. Purif., 139, 8-13 .
[Kim 2010b] Kim, H.; Ishikawa, K. Structure of hyperthermophilie endocellulase from Pyrococcus horikoshii (2010), Proteins, 78, 496-500 .
[Chen 2018a] Chen, X.; Li, W.; Ji, P.; Zhao, Y.; Hua, C.; Han, C. Engineering the conserved and noncatalytic residues of a thermostable beta-1,4-endoglucanase to improve specific activity and thermostability (2018), Sci. Rep., 8, 2954 .
[Godoy 2018] Godoy, A.S.; Pereira, C.S.; Ramia, M.P.; Silveira, R.L.; Camilo, C.M.; Kadowaki, M.A.; Lange, L.; Busk, P.K.; Nascimento, A.S.; Skaf, M.S.; Polikarpov, I. Structure, computational and biochemical analysis of PcCel45A endoglucanase from Phanerochaete chrysosporium and catalytic mechanisms of GH45 subfamily C members (2018), Sci. Rep., 8, 3678 .
[Urresti 2018] Urresti, S.; Cartmell, A.; Liu, F.; Walton, P.H.; Davies, G.J. Structural studies of the unusual metal-ion site of the GH124 endoglucanase from Ruminiclostridium thermocellum (2018), Acta Crystallogr. Sect. F, 74, 496-505 .
[Cecchini 2018] Cecchini, D.A.; Pepe, O.; Pennacchio, A.; Fagnano, M.; Faraco, V. Directed evolution of the bacterial endo-beta-1,4-glucanase from Streptomyces sp. G12 towards improved catalysts for lignocellulose conversion (2018), AMB Express, 8, 74 .
[Zheng 2018] Zheng, F.; Vermaas, J.; Zheng, J.; Wang, Y.; Tu, T.; Wang, X.; Xie, X.; Yao, B.; Beckham, G.; Luo, H. Activity and thermostability of GH5 endoglucanase chimeras from mesophilic and thermophilic parents (2018), Appl. Environ. Microbiol., 85, e02079-18 .
[Cha 2018] Cha, J.H.; Yoon, J.J.; Cha, C.J. Functional characterization of a thermostable endoglucanase belonging to glycoside hydrolase family 45 from Fomitopsis palustris (2018), Appl. Microbiol. Biotechnol., 102, 6515-6523 .
[de Araujo 2019] de Araujo, E.A.; de Oliveira Neto, M.; Polikarpov, I. Biochemical characterization and low-resolution SAXS structure of two-domain endoglucanase BlCel9 from Bacillus licheniformis (2019), Appl. Microbiol. Biotechnol., 103, 1275-1287 .
[Saxena 2018] Saxena, H.; Hsu, B.; de Asis, M.; Zierke, M.; Sim, L.; Withers, S.G.; Wakarchuk, W. Characterization of a thermostable endoglucanase from Cellulomonas fimi ATCC484 (2018), Biochem. Cell Biol., 96, 68-76 .
[Jeng 2019] Jeng, W.Y.; Liu, C.I.; Lu, T.J.; Lin, H.J.; Wang, N.C.; Wang, A.H. Crystal structures of the C-terminally truncated endoglucanase Cel9Q from Clostridium thermocellum complexed with cellodextrins and Tris (2019), ChemBioChem, 20, 295-307 .
[Hua 2018] Hua, C.; Li, W.; Han, W.; Wang, Q.; Bi, P.; Han, C.; Zhu, L. Characterization of a novel thermostable GH7 endoglucanase from Chaetomium thermophilum capable of xylan hydrolysis (2018), Int. J. Biol. Macromol., 117, 342-349 .
[Kim 2018] Kim, E.S.; Kim, B.S.; Kim, K.Y.; Woo, H.M.; Lee, S.M.; Um, Y. Aerobic and anaerobic cellulose utilization by Paenibacillus sp. CAA11 and enhancement of its cellulolytic ability by expressing a heterologous endoglucanase (2018), J. Biotechnol., 268, 21-27 .
[Li 2018b] Li, W.; Ji, P.; Zhou, Q.; Hua, C.; Han, C. Insights into the synergistic biodegradation of waste papers using a combination of thermostable endoglucanase and cellobiohydrolase from Chaetomium thermophilum (2018), Mol. Biotechnol., 60, 49-54 .
[Mohammad 2019] Mohammad, S.F.; Feng, Y.; Yang, G. Optimization of cell culture and cell disruption processes to enhance the production of thermophilic cellulase FnCel5A in E.coli using response surface methodology (2019), PLoS ONE, 14, e0210595 .
[Li 2018c] Li, L.; Huang, C.; Zhao, F.; Deng, T.; Lin, Y.; Zheng, S.; Liang, S.; Han, S. Improved production and characterization of Volvariella volvacea endoglucanase 1 expressed in Pichia pastoris (2018), Protein Expr. Purif., 152, 107-113 .